OptFlux repository model iAbaylyiV4: flavin biosynthesis III (fungi)
Organism: Acinetobacter baylyi ADP1
1 reaction and 1 gene.
The model file names no subsystems; reactions are grouped by the subsystem or pathway that their identifiers have in BiGG, VMH, KEGG or MetaCyc, so a group may be only a fragment of its pathway.

1. gtp cyclohydrolase ii
   gtp + 3 h2o <-> formate + 2,5-diamino-6-(ribosylamino)-4-(3h)-pyrimidinone 5'-phosphate + pyrophosphate  (cytosol)
   Genes: ribA [ACIAD3249]